A diagram showing the proposed mechanisms of KOK in the SNpc and striatum following MPTP intoxication
Neuroprotective Effects of a Traditional Multi-Herbal Medicine Kyung-Ok-Ko in an Animal Model of Parkinson's Disease: Inhibition of MAPKs and NF-κB Pathways and Activation of Keap1-Nrf2 Pathway. Jong Hee Choi, et al. Front Pharmacol. 2018;9:1444. PMC6300575, F7

A diagram showing the proposed mechanisms of KOK in the SNpc and striatum following MPTP intoxication. KOK can protect neuronal death by MPTP intoxication via anti-neuronal death, anti-inflammatory, and anti-oxidative activities.
